Caption: Involvement of the 2C-methyl-d-erythritol-4-phosphate (MEP) pathway in the biosynthesis of photosynthetic co-factors. The MEP pathway produces isopentenyl and dimethylallyl diphosphate (IDP and DMADP, boxed) in the plastid, which supplies PQ (plastoquinone), Chl (chlorophyll a and b), and PhyQ (phylloquinone) biosynthesis. Mutants (blue italics) and herbicides (red, bold) used in this study are shown next to the affected steps. Enzymes are shown in bold on the left. The mevalonate pathway, which yields IDP and DMADP in the cytosol, is enclosed in the solid box. The MEP pathway is directly linked to the formation of photosynthetic machinery by providing IDP and DMADP which are condensed into geranylgeranyl diphosphate (GGDP) by the prenyl transferase GGDP synthase (GGDS). GGDP undergoes three subsequent reductions to form phytyl diphosphate through dihydrogeranylgeranyl diphosphate and tetrahydrogeranylgeranyl diphosphate. Phytyl diphosphate provides the phytyl tail for phylloquinone and chlorophyll. The MEP pathway further supports photosynthesis through 8 total step-wise condensations of IDP with DMADP to form SDP, which becomes the hydrocarbon tail for plastoquinone. Herbicide abbreviations are as follows: CLZ, clomazone; FSM, fosmidomycin; NFZ, norflurazon; MEV, mevinolin. Biosynthetic intermediates are as follows: GAP, d-glyceraldehyde-3-phosphate; DXP, 1-deoxy-d-xylulose 5-phosphate; MEP, 2C-methyl-d-erythritol 4-phosphate; CDP-ME, 4-(cytidine 5′-diphospho)-2-C-methyl-d-erythritol; CDP-MEP, 4-(cytidine 5′-diphospho)-2-C-methyl-d-erythritol-2-phosphate; MEcDP, 2C-methyl-d-erythritol-2,4-cyclodiphosphate; HMBDP, 1-hydroxy-2-methyl-2-(E)-butenyl-4-diphosphate; SDP, solanesyl diphosphate; GGDP, geranylgeranyl diphosphate; AcCoA, acetyl-CoA; HMG-CoA, hydroxymethylglutaryl-CoA; FDP, farnesyl diphosphate. Enzymes abbreviations are as follows: DXS, 1-deoxy-d-xylulose 5-phosphate synthase; DXR, 1-deoxy-d-xylulose 5-phosphate reductoisomerase; MCT, 2C-methyl-d-erythritol 4-phosphate cytidyltransferase; CMK, 4-(cytidine 5′-diphospho)-2C-methyl-d-erythritol kinase; MDS, 2C-methyl-d-erythritol-2,4- cyclodiphosphate synthase; HDS, 4-hydroxy-3-methylbut-2-enyl diphosphate synthase; HDR, 4-hydroxy-3-methylbut-2-enyl diphosphate reductase; PSY, phytoene synthase; PDS, 15-cis-phytoene desaturase. Dotted arrows represent multiple steps
Paper: Isotope ratio-based quantification of carbon assimilation highlights the role of plastidial isoprenoid precursor availability in photosynthesis. Matthew E. Bergman, et al. Plant Methods. 2021;17:32. PMC8008545, F1
Pathway figure: Involvement of the 2C-methyl-d-erythritol-4-phosphate (MEP) pathway in the biosynthesis of photosynthetic co-factors
